enabled by YPR015C Scer
Organism: Saccharomyces cerevisiae S288C
Type: Gene Ontology causal activity model
Gene products: YPR015C

Activities:
1. , enabled by YPR015C [GO_REF:0000015]
   part of: DNA damage checkpoint signaling [PMID 18617996]